GPR153 (G protein-coupled receptor 153)
Signalling relations curated in SPIKE. Organism: Homo sapiens.

- Interacts with: MORF4L1 (IP) [PMID 17353931]; CACNA1B (IP) [PMID 17353931]; TRRAP (IP) [PMID 17353931]; RBL1 (IP) [PMID 17353931]; MORF4L2 [PMID 14506250]